Versatility and paradox of BMP signaling in endothelial cell behaviors and blood vessel function
The versatility and paradox of BMP signaling in endothelial cell behaviors and blood vessel function. Molly R. Kulikauskas, et al. Cell Mol Life Sci. 2022;79(2):77. PMC8770421, F2

Structure of BMP Pathway Components. Comparison of the structures of different components used in endothelial cell BMP signaling, highlighting important functional domains. A BMP ligand monomers have a pro-domain and a mature domain. Ligands often pair to make homodimers, although heterodimers have been reported. B Type I receptors share a ligand-binding domain with a hydrophobic residue on ALK2, 3, and 6, but not ALK1. They are phosphorylated by Type II receptors on their GS domain. Their active site is in the Ser–Thr kinase domain on the C-terminal end of the protein. This domain also contains the L45 loop that binds the R-SMAD L3 loop. C Type II receptors have a similar structure to Type I receptors but lack the GS domain and some contain a long C-terminal tail important for non-canonical signaling. D BMP Co-Receptor endoglin (ENG) dimerizes through a disulfide bridge in its ZP domain and binds ligands in the Orphan Domain 1. Betaglycan (BG) is a monomer that wraps around its ligand with both Orphan Domains and the N-terminal region of its ZP domain. Both co-receptors have short transmembrane domains with no signaling functionality. E–G All SMADs contain an MH2 domain with an L3 loop capable of binding the L45 loop on Type I receptors, connected to an MH1 domain (or MH1-like domain in i-SMADs) by a linker region. R-SMADs maintain an inactive, folded conformation until they are phosphorylated on the SSXS motif within their MH2 domain by Type I receptors

Possible Homo sapiens genes, matched automatically to the figure's text: BMP2, BMP4, BMP6, BMP10, BMPR2, ACVR2A, ACVR2B, ENG, SMAD1, SMAD5, SMAD9, SMAD4, SMAD6, SMAD7
